MNXR121326: teichoic acid glycerol-phosphate transferase

Reaction: CMP + 4-O-[di(2R)-glycerylphospho]-N-acetyl-beta-D-mannosaminyl-(1->4)-N-acetyl-alpha-D-glucosaminyl di-trans,octa-cis-undecaprenyl diphosphate + H(+) = Gro-P-beta-D-ManNAc-(1->4)-alpha-D-GlcNAc-PP-Und + CDP-glycerol
Mass and charge balanced.
Compounds:
- CMP (MNXM1103302; chebi:60377), C9H12N3O8P, charge -2, SMILES NC1=NC(=O)N([C@@H]2O[C@H](COP(=O)([O-])[O-])[C@@H](O)[C@H]2O)C=C1
- 4-O-[di(2R)-glycerylphospho]-N-acetyl-beta-D-mannosaminyl-(1->4)-N-acetyl-alpha-D-glucosaminyl di-trans,octa-cis-undecaprenyl diphosphate (MNXM1368594; chebi:133867), C77H128N2O27P4, charge -4, SMILES CC(=O)N[C@@H]1[C@H](O[C@H]2[C@H](O)[C@@H](NC(C)=O)[C@@H](OP(=O)([O-])OP(=O)([O-])OC/C=C(/C)CC/C=C(/C)CC/C=C(/C)CC/C=C(/C)CC/C=C(/C)CC/C=C(/C)CC/C=C(/C)CC/C=C(/C)CC/C=C(\C)CC/C=C(\C)CCC=C(C)C)O[C@@H]2CO)O[C@H](CO)[C@@H](OP(=O)([O-])OC[C@H](O)COP(=O)([O-])OC[C@H](O)CO)[C@@H]1O
- H(+) (MNXM1; mnx:PROTON), H, charge 1, SMILES [H+]
- Gro-P-beta-D-ManNAc-(1->4)-alpha-D-GlcNAc-PP-Und (MNXM21147; metacycM:CPD-5802), C74H122N2O22P3, charge -3, SMILES CC(=O)N[C@@H]1[C@H](OC2[C@@H](CO)O[C@H](OP(=O)([O-])OP(=O)([O-])OC/C=C(/C)CC/C=C(/C)CC/C=C(/C)CC/C=C(/C)CC/C=C(/C)CC/C=C(/C)CC/C=C(/C)CC/C=C(/C)CC/C=C(\C)CC/C=C(\C)CCC=C(C)C)[C@H](NC(C)=O)[C@H]2O)O[C@H](CO)[C@@H](OP(=O)([O-])OC[C@H](O)CO)[C@@H]1O
- CDP-glycerol (MNXM740148; chebi:58311), C12H19N3O13P2, charge -2, SMILES NC1=NC(=O)N([C@@H]2O[C@H](COP(=O)([O-])OP(=O)([O-])OC[C@H](O)CO)[C@@H](O)[C@H]2O)C=C1
EC numbers: 2.7.8.45 (teichoic acid glycerol-phosphate transferase)

The same reaction in each source database:
- MetaCyc RXN-18006: Gro-P-beta-D-ManNAc-(1->4)-alpha-D-GlcNAc-PP-Und + (2R)-CDP-glycerol => Gro-P-Gro-P-ManNAc-GlcNAc-PP-undecaprenol + CMP + H+
- ModelSEED rxn47269: CDPglycerol + prenyl-P-P-GlcNAc-ManNAc-P-Gro = CMP + H+ + 4-O-[(2R)-glycerophospho]2-N-acetyl-beta-D-mannosaminyl-(1->4)-N-acetyl-alpha-D-glucosaminyl-diphospho-ditrans,octacis-undecaprenol
